Kinetic measurements of one enzymatic reaction
Human immunodeficiency virus: HIV-1 retropepsin (EC 3.4.23.16).
  - forward direction; rate law Michaelis-Menten; recombinant; pH 5.6, 37 °C; kcat 0.08 s^-1, concentration(His-Gln-Met-Lys-Asp-Cys-Thr-Glu-Arg-Gln-Ala) 2e-05 to 0.002 M, Km(His-Gln-Met-Lys-Asp-Cys-Thr-Glu-Arg-Gln-Ala) 0.00201 M, kcat/Km(His-Gln-Met-Lys-Asp-Cys-Thr-Glu-Arg-Gln-Ala) 40 M^-1 s^-1

Reaction: His-Gln-Met-Lys-Asp-Cys-Thr-Glu-Arg-Gln-Ala + H2O <-> Thr-Glu-Arg-Gln-Ala + His-Gln-Met-Lys-Asp-Cys (SABIO-RK)